OPHN1: pathway-derived functional interactions
Reactome functional interaction network. Organism: Homo sapiens.

- OPHN1 acts on [activation] RHOA.